EC 3.6.5.5: dynamin GTPase (BRENDA) (part 6 of 6)
Reaction: GTP + H2O = GDP + phosphate

Srinivasan, S.; Dharmarajan, V.; Reed, D.K.; Griffin, P.R.; Schmid, S.L. Identification and function of conformational dynamics in the multidomain GTPase dynamin (2016), EMBO J., 35, 443-457 .
Organisms: Homo sapiens
Protein: DNM1 (Q05193)
Natural substrates and products: GTP + H2O -> GDP + phosphate
Substrates and products: behaviour analysis of the enzyme in nucleotide and/or membrane binding, detailed overview. Nucleotide-dependent changes in PHD-membrane interactions and the non-hydrolyzable GTP analogue, GMPPCP (beta-gamma-methyleneguanosine 5'-triphosphate)-dependent loosening of the scaffold. Ability of wild-type Dyn1, and mutant Dyn1CC and Dyn1Closed to catalyze membrane fission and vesicle release from SUPER templates, overview
Metals and ions: Mg2+ (required)
Activators (+): liposome (liposome-stimulated GTPase activity of Dyn1)
Function: malfunction (the pleckstrin homology domain (PHD) conformational switch is impaired by a centronuclear myopathy-causing disease mutation, S619L, highlighting the physiological significance of its role in regulating dynamin function); the BSE and PHD are mobile elements necessary for dynamin function. Hydrogen-deuterium exchange coupled with mass spectrometry revealed global nucleotide- and membrane-binding-dependent conformational changes, as well as the existence of an allosteric relay element in the a2S helix of the dynamin stalk domain. FRET analyses detect large movements of the pleckstrin homology domain (PHD) from a closed conformation docked near the stalk to an open conformation able to interact with membranes. PHD movements function as a conformational switch to regulate dynamin self-assembly, membrane binding, and fission. The wild-type isozyme Dyn2 exhibits greater curvature dependence for membrane binding than wild-type isozyme Dyn1; physiological function (coordinated conformational changes regulate dynamin function and couple membrane binding, oligomerization, and GTPase activity during dynamin-catalyzed membrane fission)
Localisation: cytosol; membrane; the enzyme domain PHD orientation serves as a conformation switch between cytosolic and membrane-bound states
Variants: engineering of dynamin constructs locked in either the closed or open state by chemical cross-linking or deletion mutagenesis. Design of dynamin mutants to restrict the PHD in the closed (Dyn1Closed) or open (Dyn1DELTADELTA) state. The stimulation of GTPase activity of Dyn1DELTADELTA mutant by liposomes is reduced compared to the wild-type enzyme. Ability of wild-type Dyn1, and mutant Dyn1CC and Dyn1Closed to catalyze membrane fission and vesicle release from SUPER templates, overview; S619L (site-directed mutagenesis, the pleckstrin homology domain (PHD) conformational switch is impaired by the centronuclear myopathy-causing disease mutation. The temperature-sensitive phenotype of the Dyn1S619L mutant reflects temperature-sensitive changes in the steady-state conformation(s) adopted by the PHD); Y354C (site-directed mutagenesis, interaction analysis with Dyn2L354C-IAEDANS mutant, membrane binding and consequent opening of PHD in mutants Dyn1Y354C-IAEDANS and Dyn2L354C-IAEDANS, overview)
Subunits: enzyme domain structure, overview. Hydrogen-deuterium exchange kinetics reveal long-range nucleotide- and/or membrane-binding-driven conformational changes in dynamin
Names used: Dyn1; dynamin; dynamin1; multidomain GTPase

Macdonald, P.J.; Francy, C.A.; Stepanyants, N.; Lehman, L.; Baglio, A.; Mears, J.A.; Qi, X.; Ramachandran, R. Distinct splice variants of dynamin-related protein 1 differentially utilize mitochondrial fission factor as an effector of cooperative GTPase activity (2016), J. Biol. Chem., 291, 493-507 .
Organisms: Homo sapiens, Rattus norvegicus
Protein: DNM1L (O00429) [Homo sapiens]; Dnm1l (O35303) [Rattus norvegicus]
Natural substrates and products: GTP + H2O -> GDP + phosphate [Homo sapiens, Rattus norvegicus]
Metals and ions: Mg2+ (required) [Homo sapiens, Rattus norvegicus]
Activators (+): cardiolipin (stimulates Drp1, synergistically with mitochondrial fission factor) [Homo sapiens, Rattus norvegicus]; Mff-proteoliposome (lipid-stimulated GTPase activity) [Homo sapiens, Rattus norvegicus]; mitochondrial fission factor (Mff, stimulates Drp1 independently of, but synergistically with cardiolipin) [Homo sapiens, Rattus norvegicus]
KM: Michaelis-Menten kinetics [Homo sapiens, Rattus norvegicus]
Function: Drp1 isoforms exhibit differential GTPase activities, comparison of splice variants, overview. Human isozyme Drp1-short exhibits greater cooperative GTPase activities relative to rat Drp1-long [Homo sapiens, Rattus norvegicus]; physiological function (distinct splice variants of dynamin-related protein 1 differentially utilize mitochondrial fission factor as an effector of cooperative GTPase activity) [Homo sapiens, Rattus norvegicus]
Variants: Drp1-A-only (712 aa, 699 aax0413-aa A-insert) and Drp1-B-only (742 aa, 755 aa, 13-aa A-insert) are introduced in the Drp1-long isozyme. A- and B-insert sequences both suppress Drp1 GTPase activity, with the B-insert exerting the most dominant inhibitory effect on these interactions [Rattus norvegicus]; Drp1-A-only (712 aa, 699 aax0413-aa A-insert) and Drp1-B-only (742 aa, 755 aa, 13-aa A-insert) are introduced in the Drp1-short isozyme. A- and B-insert sequences both suppress Drp1 GTPase activity, with the B-insert exerting the most dominant inhibitory effect on these interactions [Homo sapiens]
Subunits: Drp1 isoforms exhibit differential oligomerization propensities in solution and distinct helical geometry on cardiolipin-containing membranes, analysis of Drp1-long, Drp1-A-only, and Drp1-B-only by gel filtration [Rattus norvegicus]; Drp1 isoforms exhibit differential oligomerization propensities in solution and distinct helical geometry on cardiolipin-containing membranes, analysis of Drp1-short, Drp1-A-only, and Drp1-B-only by gel filtration [Homo sapiens]
pH optimum: 7.5 (assay at) [Homo sapiens, Rattus norvegicus]
Temperature optimum: 37 °C (assay at) [Homo sapiens, Rattus norvegicus]
Cloning: gene DNMTL1, recombinant expression of the splice variants of Drp1 in Escherichia coli strain BL21 Star (DE3) [Homo sapiens, Rattus norvegicus]
Names used: DNM1L [Homo sapiens, Rattus norvegicus]; Drp1-long [Rattus norvegicus]; Drp1-short (isozyme 3) [Homo sapiens]; dynamin-1-like protein [Rattus norvegicus]; dynamin-related protein 1 [Homo sapiens, Rattus norvegicus]

Lomash, R.M.; Petralia, R.S.; Holtzclaw, L.A.; Tsuda, M.C.; Wang, Y.X.; Badger, J.D.; Cameron, H.A.; Youle, R.J.; Roche, K.W. Neurolastin, a dynamin family GTPase, translocates to mitochondria upon neuronal stress and alters mitochondrial morphology in vivo (2019), J. Biol. Chem., 294, 11498-11512 .
Organisms: Mus musculus
Protein: Dnm1l (Q8K1M6)
Natural substrates and products: GTP + H2O -> GDP + phosphate
Substrates and products: neurolastin exhibits both GTPase and E3 ligase activities
Metals and ions: Mg2+ (required)
Function: evolution (neurolastin is a dynamin family GTPase. It also contains a RING domain and exhibits both GTPase and E3 ligase activities); malfunction (neurolastin knockout animals have fewer dendritic spines and exhibit a reduction in functional synapses); physiological function (neurolastin, a dynamin family GTPase, translocates to mitochondria upon neuronal stress and alters mitochondrial morphology in vivo. It is specifically expressed in the brain and is important for synaptic transmission)
Localisation: mitochondrial intermembrane space (neurolastin is developmentally regulated and present on mitochondria. Neurolastin also localizes to mitochondria in transgenic HeLa cells, cultured neurons, and brain tissue. The mitochondrial localization of neurolastin depends upon an N-terminal mitochondrial targeting sequence. Neurolastin is imported into the mitochondrial intermembrane space. Although neurolastin is only partially mitochondrially localized at steady state, it displays increased translocation to mitochondria in response to neuronal stress and mitochondrial fragmentation); determination of colocalization of recominant GFP-tagged enzyme with mitochondria in neurons and brains of transgenic mice. Immunohistochemic analysis
Source tissue: brain (neuolastin is specifically expressed in the brain); neuron (primary hippocampal neurons, isolated from P0-P1 pups of transgenic animals expressing HA-tagged enzyme)
Post-translational modification: ubiquitination (ubiquitin-mediated regulation of dynamin GTPases serves as a quality control mechanism for maintaining mitochondrial dynamics)
Variants: C83S/C103S (site-directed mutagenesis)
Cloning: gene Rnf112, recombinant expression of C-terminally HA-tagged enzyme in transgenic C83S/C103S mutant mice and in HeLa cells, and of GFP-tagged enzyme from pEGFP-N1 vector in transgenic mice
Names used: dynamin GTPase

Odell, L.R.; Abdel-Hamid, M.K.; Hill, T.A.; Chau, N.; Young, K.A.; Deane, F.M.; Sakoff, J.A.; Andersson, S.; Daniel, J.A.; Robinson, P.J.; McCluskey, A. Pyrimidine-based inhibitors of dynamin I GTPase activity competitive inhibition at the pleckstrin homology domain (2017), J. Med. Chem., 60, 349-361 .
Organisms: Homo sapiens
Protein: DNM1 (Q05193)
Natural substrates and products: GTP + H2O -> GDP + phosphate
Metals and ions: Mg2+ (required)
Inhibitors (-): (2-chloro-6-methylpyrimidin-4-yl)butylamine; (2-chloro-6-methylpyrimidin-4-yl)cyclohexylamine; (2-chloro-6-methylpyrimidin-4-yl)cyclopropylmethylpropylamine; (2-chloro-6-methylpyrimidin-4-yl)decylamine; (2-chloro-6-methylpyrimidin-4-yl)dimethylamine; (2-chloro-6-methylpyrimidin-4-yl)ethylamine; (2-chloro-6-methylpyrimidin-4-yl)hexylamine; (2-chloro-6-methylpyrimidin-4-yl)octylamine; (2-chloro-6-methylpyrimidin-4-yl)propylamine; (2-chloro-6-methylpyrimidin-4-yl)tetradecylamine; (4-chloro-6-methylpyrimidin-2-yl)(1-cyclopropylmethylpropyl)amine; (4-chloro-6-methylpyrimidin-2-yl)-dimethylamine; (4-chloro-6-methylpyrimidin-2-yl)butylamine; (4-chloro-6-methylpyrimidin-2-yl)cyclohexylamine; (4-chloro-6-methylpyrimidin-2-yl)decylamine; (4-chloro-6-methylpyrimidin-2-yl)hexylamine; (4-chloro-6-methylpyrimidin-2-yl)octylamine; (4-chloro-6-methylpyrimidin-2-yl)propylamine; (4-chloro-6-methylpyrimidin-2-yl)tetradecylamine; 2-(2-dimethylaminoethyl)-4-N-(didecylamino)-6-methylpyrimidine; 2-chloro-4-(2-dimethylaminopropylamine)-6-methylpyrimidine; 2-chloro-5-methyl-4-(4-methylpiperazin-1-yl)pyrimidine; 2-chloro-N-(4-methoxybenzyl)-6-methylpyrimidin-4-amine; 4-(2-dimethylaminoethyl)-2-N-(didecylamino)-6-methylpyrimidine; 4-chloro-6-methyl-2-(4-methylpiperazin-1-yl)pyrimidine; 4-chloro-N-(4-methoxybenzyl)-6-methylpyrimidin-2-amine; computational approach of binding site identification, docking, and interaction energy calculations to design a library of aminopyrimidine analogues targeting site-2 of the pleckstrin homology (PH) domain. Synthesis and evaluation of pyrimidine-based inhibitors of dynamin I GTPase activity, competitive inhibition at the pleckstrin homology domain, overview. The optimized analogues show low micromolar inhibition against both dynamin I and CME and off-target effects at the cholecystokinin, dopamine D2, histamine H1 and H2, melanocortin, melatonin, muscarinic M1 and M3, neurokinin, opioid KOP and serotonin receptors. No inhibition by (4-chloro-6-methylpyrimidin-2-yl)ethylamine at 0.3 mM; N'-(2-chloro-6-methylpyrimidin-4-yl)ethane-1,2-diamine; N'-(4-Chloro-6-methylpyrimidin-2-yl)-ethane-1,2-diamine; N-benzyl-2-chloro-6-methylpyrimidin-4-amine; N-benzyl-4-chloro-6-methylpyrimidin-2-amine; N-decyl-N'-(2-dimethylaminoethyl)-pyrimidine-4,6-diamine; N-dodecyl-N'-(2-dimethylaminoethyl)pyrimidine-4,6-diamine; N1-(4-chloro-6-methylpyrimidin-2-yl)-N3,N3-dimethylpropane-1,3-diamine; N2-(2-dimethylaminoethyl)-6-methyl-N4-octadecylpyrimidine-2,4-diamine; N2-(2-dimethylaminoethyl)-6-methyl-N4-propylpyrimidine-2,4-diamine; N2-(2-dimethylaminoethyl)-6-methyl-N4-tetradecylpyrimidine-2,4-diamine; N2-(2-dimethylaminoethyl)-N4-decyl-6-methylpyrimidine-2,4-diamine; N2-(2-dimethylaminoethyl)-N4-hexyl-6-methylpyrimidine-2,4-diamine; N2-(2-dimethylaminoethyl)-N4-octyl-6-methylpyrimidine-2,4-diamine; N2-benzyl-N4-(2-dimethylaminoethyl)-6-methylpyrimidine-2,4-diamine; N2-butyl-N4-(2-dimethylaminoethyl)-6-methylpyrimidine-2,4-diamine; N2-cyclohexyl-N4-(2-dimethylaminoethyl)-6-methylpyrimidine-2,4-diamine; N2-cyclopropylmethyl-N4-(2-dimethylamin-ethyl)-6-methyl-N2-propylpyrimidine-2,4-diamine; N2-decyl-N4-(2-dimethylaminoethyl)pyrimidine-2,4-diamine; N2-dodecyl-N4-(2-dimethylaminoethyl)-pyrimidine-2,4-diamine; N2-sec-butyl-N4-(2-dimethylaminoethyl)-6-methylpyrimidine-2,4-diamine; N4-(2-dimethylaminoethyl)-6-methyl-N2-octadecylpyrimidine-2,4-diamine; N4-(2-dimethylaminoethyl)-6-methyl-N2-propylpyrimidine-2,4-diamine; N4-(2-dimethylaminoethyl)-6-methyl-N2-tetradecylpyrimidine-2,4-diamine; N4-(2-dimethylaminoethyl)-N2-decyl-6-methylpyrimidine-2,4-diamine; N4-(2-dimethylaminoethyl)-N2-hexyl-6-methylpyrimidine-2,4-diamine; N4-(2-dimethylaminoethyl)-N2-octyl-6-methylpyrimidine-2,4-diamine; N4-Benzyl-N2-(2-dimethylaminoethyl)-6-methylpyrimidine-2,4-diamine; N4-butyl-N2-(2-dimethylaminoethyl)-6-methylpyrimidine-2,4-diamine; N4-cyclohexyl-N2-(2-dimethylaminoethyl)-6-methylpyrimidine-2,4-diamine; N4-cyclopropylmethyl-N2-(2-dimethylamin-ethyl)-6-methyl-N2-propylpyrimidine-2,4-diamine
Inhibitors (-): N4-decyl-N2-(2-dimethylaminoethyl)pyrimidine-2,4-diamine; N4-dodecyl-N2-(2-dimethylaminoethyl)pyrimidine-2,4-diamine; N4-sec-butyl-N2-(2-dimethylaminoethyl)-6-methylpyrimidine-2,4-diamine; sec-butyl-(2-chloro-6-methylpyrimidin-4-yl)amine; sec-butyl-(4-chloro-6-methylpyrimidin-2-yl)amine; [2-(2-chloro-6-methylpyrimidin-4-ylamino)ethyl]carbamic acid tert-butyl ester; [2-(4-chloro-6-methylpyrimidin-2-ylamino)ethyl]carbamic acid tert-butyl ester
IC50: IC50 values, overview; 0.264 mM for 2-chloro-4-(2-dimethylaminopropylamine)-6-methylpyrimidine (pH and temperature not specified in the publication); 0.327 mM for N1-(4-chloro-6-methylpyrimidin-2-yl)-N3,N3-dimethylpropane-1,3-diamine (pH and temperature not specified in the publication)
Function: physiological function (the large GTPase dynamin mediates membrane fission during clathrin-mediated endocytosis (CME))
Names used: Dnm1; dynamin; dynamin I; dynI GTPase; large GTPase

Koirala, S.; Guo, Q.; Kalia, R.; Bui, H.T.; Eckert, D.M.; Frost, A.; Shaw, J.M. Interchangeable adaptors regulate mitochondrial dynamin assembly for membrane scission (2013), Proc. Natl. Acad. Sci. USA, 110, E1342-E1351 .
Organisms: Homo sapiens, Saccharomyces cerevisiae
Protein: DNM1L (O00429) [Homo sapiens]; DNM1 (P54861) [Saccharomyces cerevisiae]
Natural substrates and products: GTP + H2O -> GDP + phosphate [Homo sapiens, Saccharomyces cerevisiae]
Metals and ions: Mg2+ (required) [Homo sapiens, Saccharomyces cerevisiae]
Activators (+): interchangeable adaptors regulate mitochondrial dynamin assembly for membrane scission [Homo sapiens, Saccharomyces cerevisiae]
Function: physiological function (mitochondrial fission is mediated by the dynamin-related GTPases Dnm1/Drp1 (yeast/mammals), which form spirals around constricted sites on mitochondria. Additional membrane-associated adaptor proteins (Fis1, Mdv1, Mff, and MiDs) are required to recruit these GTPases from the cytoplasm to the mitochondrial surface. Adaptors regulate mitochondrial dynamin assembly for membrane scission. An adaptor protein alters the architecture of a mitochondrial dynamin GTPase polymer in a manner that can facilitate membrane constriction and severing activity. Interchangeable adaptors regulate mitochondrial dynamin assembly for membrane scission) [Homo sapiens, Saccharomyces cerevisiae]
Localisation: cytosol (Drp1 is a cytosolic protein that translocates to the outer mitochondrial membrane) [Homo sapiens]; mitochondrial outer membrane (Drp1 is a cytosolic protein that translocates to the outer mitochondrial membrane) [Homo sapiens]
Variants: recombinant expression of human enzyme Drp1 from plasmid pRS415-DNM1 in Saccharomyces cerevisiae strain JSY9612 lacking all fission proteins (MATa, can1, ade2, trp1, ura3, his3, leu2, pep4::HIS3, prb1::LEU2, bar1::HISG, lys2::GAL1/10-GAL4), coexpression with Saccharomyces cerevisiae mitochondrial fission 1 protein, Fis1 (UniProt ID P40515). Identification of the minimal combination of DRPs and adaptors sufficient for mitochondrial fission. Yeast Fis1 is dispensable for mitochondrial membrane scission. Mdv1, Mff, and MiDs paired individually with their respective DRPs are interchangeable, in that each is sufficient to catalyze fission. Importantly, coassembly of an MiD protein with Drp1 dramatically decreases the diameter of the Drp1 structures formed [Saccharomyces cerevisiae]; the enzyme is cloned with Tom20 used as an N-terminal mitochondrial outer membrane anchor, or amino acids 131-155 of yeast Fis1 used as a C-terminal mitochondrial outer membrane anchor [Homo sapiens]
Subunits: dimer (2 * 78000-85000, recombinant enzyme, SDS-PAGE) [Homo sapiens]
Molecular weight: 169624 Da (recombinant enzyme, analytical equilibrium sedimentation analysis) [Homo sapiens]
pH optimum: 7.4 (assay at) [Homo sapiens, Saccharomyces cerevisiae]
Temperature optimum: 37 °C (assay at) [Homo sapiens, Saccharomyces cerevisiae]
Cloning: gene DNM1 [Saccharomyces cerevisiae]; gene DNM1, recombinant expression of Drp1 containing an N-terminal PreScission protease cleavage site and a FLAG-One-Strep-tag (IBA) from plasmid pRS415-DNM1 in Saccharomyces cerevisiae strain JSY9612 lacking all fission proteins (MATa, can1, ade2, trp1, ura3, his3, leu2, pep4::HIS3, prb1::LEU2, bar1::HISG, lys2::GAL1/10-GAL4), coexpression with Saccharomyces cerevisiae mitochondrial fission 1 protein, Fis1 (UniProt ID P40515) [Homo sapiens]
Purification: recombinant N-terminally Strep-tagged Drp1 from Saccharomyces cerevisiae strain JSY9612 by affinity chromatography, followed by tag cleavage by PreScission protease, and dialysis [Homo sapiens]
Names used: dynamin-related protein 1 isoform 3 [Homo sapiens, Saccharomyces cerevisiae]; fission dynamin [Homo sapiens]; GTPase [Homo sapiens, Saccharomyces cerevisiae]; hDrp1 isoform 3 [Homo sapiens, Saccharomyces cerevisiae]